Category: Bartter Disease
Organism: Homo sapiens
Source: DisGeNet, disease

Members (4):
1. CLCNKB, KCNJ1, REN, SLC12A1